2-O-(4-deoxy-beta-L-threo-hex-4-enopyranuronosyl)-alpha-L-rhamnopyranose (cpd23745) in ModelSEED biochemistry

formula C12H17O10, charge -1, mass 322.0; SMILES C[C@@H]1O[C@@H](O)[C@H](O[C@H]2OC(C(=O)[O-])=C[C@H](O)[C@H]2O)[C@H](O)[C@H]1O; InChIKey PBUKNNGDHZLXKG-UYKOWFBBSA-M

Synonyms: 2-O-(4-deoxy-alpha-L-threo-hex-4-enopyranosyluronate)-alpha-L-rhamnopyranose; 2-O-(4-deoxy-beta-L-threo-hex-4-enopyranuronosyl)-alpha-L-rhamnose; 6-deoxy-2-O-(4-deoxy-alpha-L-threo-hex-4-enopyranosyluronate)-alpha-L-mannopyranose; 6-deoxy-alpha-L-mannopyranos-2-O-yl 4-deoxy-beta-L-threo-hex-4-enopyranuronate

MetaCyc CPD-13121; ChEBI 62478

Formed in:
- H2O [inside] + ATP [inside] + 2-O-(4-deoxy-beta-L-threo-hex-4-enopyranuronosyl)-alpha-L-rhamnopyranose [outside] => ADP [inside] + Phosphate [inside] + H+ [inside] + 2-O-(4-deoxy-beta-L-threo-hex-4-enopyranuronosyl)-alpha-L-rhamnopyranose [inside] (rxn18505, EC 3.6.3.18)
- Delta-GalA-rhamnogalacturonan <=> 2-O-(4-deoxy-beta-L-threo-hex-4-enopyranuronosyl)-alpha-L-rhamnopyranose + D-galacturonate-rhamnogalacturonan (rxn22730, EC 4.2.2.24)
Consumed in:
- H2O + 2-O-(4-deoxy-beta-L-threo-hex-4-enopyranuronosyl)-alpha-L-rhamnopyranose <=> alpha-L-Rhamnose + 5-keto-4-deoxyuronate (rxn22501, EC 3.2.1.172)
- H2O + 2-O-(4-deoxy-beta-L-threo-hex-4-enopyranuronosyl)-alpha-L-rhamnopyranose <=> L-Rhamnose + 5-Dehydro-4-deoxy-D-glucuronate (rxn41073, EC 3.2.1.172)
- H2O + 2-O-(4-deoxy-beta-L-threo-hex-4-enopyranuronosyl)-alpha-L-rhamnopyranose <=> L-Rhamnose + 5-keto-4-deoxyuronate (rxn49979)